HPCAL4 (Homo sapiens): relations recorded in Comparative Toxicogenomics Database
This database curates links between chemicals and genes. Its gene-to-gene pairs are inferred by rule, often only because both genes are linked to the same chemical, so the cited papers may not show a direct effect.

HPCAL4 has its expression controlled by TGFB1 [PMID 30165855].
HPCAL4 is affected by 17beta-estradiol [PMID 30165855]; 2-methylcholine [PMID 21179406]; Aflatoxin B2 alpha [PMID 30157460]; BKM120 [PMID 36139627]; CGP 52608 [PMID 28238834]; N(alpha)-methyl-L-tryptophan [PMID 31054353]; N-nitrosodiethylamine [PMID 21527772]; Nicotine [PMID 23825647]; S-(1,2-dichlorovinyl)-L-cysteine [PMID 35811015]; aflatoxin B1 [PMID 27153756, 30157460]; aldehyde [PMID 25014914]; benzo[a]pyrene [PMID 27901495, 30157460]; bisphenol A [PMID 25181051, 31601247, 36232920]; butanal [PMID 26079696]; entinostat [PMID 27188386]; ethylparaben [PMID 37690743]; ivermectin [PMID 32959892]; lead(0) [PMID 28903495]; lipopolysaccharide [PMID 35811015]; methotrexate [PMID 24449571]; paracetamol [PMID 26690555]; pentanal [PMID 26079696]; propanal [PMID 26079696]; sotorasib [PMID 36139627]; testosterone undecanoate [PMID 19074003].
HPCAL4 is affected by trametinib [PMID 36139627]; triclosan [PMID 30510588]; valproic acid [PMID 23179753, 25979313, 28001369]; zoledronic acid [PMID 24714768].
HPCAL4 is in a complex with RORA.